4-oxalocrotonate carboxy-lyase
KEGG reaction R02602

## Equation
gamma-Oxalocrotonate <=> 2-Hydroxy-2,4-pentadienoate + CO2

## Compounds
- CO2 (C00011, CO2)
- 2-Hydroxy-2,4-pentadienoate (C00596, C5H6O3)
- gamma-Oxalocrotonate (C03453, C6H6O5)

## Substrate-product pairs
- 2-Hydroxy-2,4-pentadienoate / gamma-Oxalocrotonate (RC00751)

## Pathways
- Benzoate degradation (map00362)
- Dioxin degradation (map00621)
- Metabolic pathways (map01100)
- Microbial metabolism in diverse environments (map01120)
- Degradation of aromatic compounds (map01220)

## Modules
- Catechol meta-cleavage, catechol => acetyl-CoA / 4-methylcatechol => propanoyl-CoA (M00569)

## Enzymes
- 2-oxo-3-hexenedioate decarboxylase (EC 4.1.1.77)

## Orthologs
- 2-oxo-3-hexenedioate decarboxylase (dmpH, xylI, K01617)

## Cross-references
- RHEA: 24263
